metanicotine
Rattus norvegicus, Comparative Toxicogenomics Database, MeSH C012419

Interactions in context:
- metanicotine affects the activity of [CHRNA4 protein binds to CHRNB2 protein] (PMID 19047205)
